Type: natural product, approved drug

Targets:
1. α2A-adrenoceptor [ADRA2A] (antagonist; pKi 4.8; human; PMID 29860464)
2. Glycine Receptor (All subtypes) (antagonist; pIC50 3.6; human; PMID 10428078, 17181559)
3. Glycine Receptor (All subtypes) (subunit-specific, inhibition; α2 > α1; PMID 10428078)
4. M1 receptor [Chrm1] (antagonist; pKi 9.0-9.7; rat; PMID 12235229, 1325587, 2704370)
5. M1 receptor [CHRM1] (antagonist; pKi 8.5-9.6; human; PMID 3443095, 9614217, 12049493, 16439611, 11303071, 9029489)
6. M2 receptor [CHRM2] (antagonist; pKi 7.8-9.2; human; PMID 3443095, 12049493, 11303071, 27085897)
7. M2 receptor [Chrm2] (antagonist; pKi 9.0-9.1; rat; PMID 1325587, 9454790)
8. M3 receptor [CHRM3] (antagonist; pKi 8.5-9.8; human; PMID 3443095, 12049493, 11303071, 27085897)
9. M3 receptor [Chrm3] (antagonist; pKi 8.7-9.3; rat; PMID 12235229, 1325587)
10. M4 receptor [Chrm4] (antagonist; pKi 9.7; rat; PMID 1325587)
11. M4 receptor [CHRM4] (antagonist; pKi 8.7-9.5; human; PMID 3443095, 12049493, 11303071, 27085897)
12. M5 receptor [CHRM5] (antagonist; pKi 8.3-9.3; human; PMID 11303071, 27085897, 10374898)
13. M5 receptor [Chrm5] (antagonist; pKi 9.4; rat; PMID 1325587)

Ligand: atropine